MNXR201567: reaction in the MetaNetX namespace

Reaction: epiandrosterone 3-sulfate [side 1] + 2 Na(+) [side 1] = epiandrosterone 3-sulfate [side 2] + 2 Na(+) [side 2]
Mass and charge balanced. Transport between compartments.

The same reaction in each source database:
- Rhea 71367: epiandrosterone 3-sulfate(out) + 2 Na(+)(out) = epiandrosterone 3-sulfate(in) + 2 Na(+)(in)
